MNXR148680: Acyl-CoA:1-alkyl-sn-glycero-3-phosphate 2-O-acyltransferase

Reaction: 1-O-alkyl-2-acyl-sn-glycero-3-phosphate + CoA = Acyl-CoA + 1-Alkyl-sn-glycero-3-phosphate
Not balanced or not checked.
EC numbers: 2.3.1.-

The same reaction in each source database:
- ModelSEED rxn06664 (Acyl-CoA:1-alkyl-sn-glycero-3-phosphate 2-O-acyltransferase; R04361): Acyl-CoA + 1-Alkyl-sn-glycero-3-phosphate = CoA + 2-Acyl-1-alkyl-sn-glycero-3-phosphate
